Pathway figure: Metabolic fates of glucose metabolism
Paper: Insights into the New Cancer Therapy through Redox Homeostasis and Metabolic Shifts. Dong-Hoon Hyun. Cancers (Basel). 2020 Jul;12(7):1822. PMC7408991, F1
Possible Homo sapiens genes, matched automatically to the figure's text: TNF

Caption: Metabolic fates of glucose metabolism. Under aerobic conditions, glucose is converted to pyruvate and then moved to the mitochondria, where it undergoes oxidative phosphorylation for ATP production. The mitochondria are the main source of ROS, which cause oxidative damage to biomolecules. O2•− and its product H2O2 can be neutralized by antioxidant molecules (e.g., GSH and coenzyme Q) and antioxidant enzymes (e.g., SOD and catalase). Under anaerobic conditions (including in cancer cells), pyruvate is used for lactate fermentation to produce ATP. Glucose 6-phosphate is bypassed to the pentose phosphate pathway to generate NADPH. Oxidative stress and metabolic inhibitors are involved in metabolic reprogramming in cancer cells. Abbreviations: 2-DG, 2-deoxyglucose; 3-BP, 3-bromopyruvate; BZL101, Bezielle; Mito-Q, mitoquinone mesylate; PPP, pentose phosphate pathway; ROS, reactive oxygen species.
